SynGO synapse annotation of GRIA1
Organism: Homo sapiens
Type: Gene Ontology causal activity model
Rationale: electrophysiological characterisation of GluR1 subunit in HEK cells using WC patch clamp. rule: NAS_MFCC-BP rationale: Protein has ligand-gated ion channel receptor activity and is localized in the presynaptic membrane (shown with high-resolution technique). The inference to term ligand-gated ion channel activity involved in regulation of presynaptic membrane potential (GO:0099507) is trivial and non-controversial. Pinf_CC: [P19490] SyNGO ID 1203 (PMID:15610164, EM). Experimental description: Plasmids and mutagenesis. cDNAs for wild-type GluRAi (flip) and GluRAo (flop) in CMV expression vectors were generous gifts of Dr. Peter Seeburg (Heidelberg, Germany). Point mutations were made in pBS/GluRAi by dut-ung- oligonucleotide missense mutagenesis (Bio-Rad Muta-Gene Phagemid In Vitro Mutagenesis Kit, Version 2; Bio-Rad, Hercules, CA) and then shuttled into the CMV expression clone using the BspE13BspE1 (New England Biolabs, Beverly, MA) fragment of GluRA (nt 1777-2320), after which the sequence of the mutation was confirmed. S750N, S750Q, GluRAi[io], and GluRAo[oi] were described previously (Partin et al., 1995). All cDNAs were purified through two cesium chloride gradients before transfection. 29/6/2018 Pim - I have selected 'human' as the species of the expressed protein. Since using a weaker NAS mechanism for annotation correct species assignment is not so important.

Annotated activities:
1. ligand-gated monoatomic ion channel activity involved in regulation of presynaptic membrane potential, enabled by GRIA1 [author statement without traceable support, cell-based assay, over expression analysis, patch-clamp recording: PMID 8824304]

Gene products: GRIA1